YAP regulation by mechanical stimuli
Control of cellular responses to mechanical cues through YAP/TAZ regulation. Ishani Dasgupta, et al. J Biol Chem. 2019 Nov 15;294(46):17693-17706. PMC6873206, F1

Overview of YAP regulation by mechanical stimuli. Changes in the mechanical environment of the cell can control YAP activity through multiple Hippo-dependent and -independent mechanisms. The Hippo pathway acts to inhibit YAP nuclear localization. Several upstream Hippo pathway kinases like MST1/2, MAP4K-family, and TAO phosphorylate LATS1/2 in the presence of its activator, MOB1. The active, phosphorylated form of LATS1/2 phosphorylates YAP, retaining it in the cytoplasm, thereby resulting in YAP inhibition. Tension sensed at focal adhesions, adherens junctions, and the nuclear envelope, as well as changes in F-actin levels in the cytoplasm and the nucleus, control YAP activity through both Hippo-dependent and -independent pathways. F-actin levels can be influenced by the mechanical environment through tension sensing at the adherens junctions, focal adhesions, and nucleus. In turn, F-actin can affect tension experienced by the cell at each of these structures. In sum, increases in F-actin and tension inhibit Hippo signaling and promote YAP activity.

Text mining of the figure suggests these Homo sapiens genes: MST1, LATS1, LATS2
